Dmrtb1 (MGI:MGI:1927125)
GO-CAM causal activity model. Organism: Mus musculus.

Annotated activities:
- Dmrtb1 has not sequence-specific DNA binding [phylogenetic determination of loss of key residues: PMID 17605809]
- Dmrtb1 has protein binding; input Apbb1 [physical interaction: PMID 9407065]